a Schematic diagram for construction of the synthetic nar promoter library
Engineering and application of synthetic nar promoter for fine-tuning the expression of metabolic pathway genes in Escherichia coli. Hee Jin Hwang, et al. Biotechnol Biofuels. 2018;11:103. PMC5889552, F1

a Schematic diagram for construction of the synthetic nar promoter library. The 15-bp spacer sequence (indicated by consecutive 15 Ns) between the − 35 and − 10 elements of the wild-type nar promoter was randomized. An FNR binding site is shown in italics; the − 35 and − 10 elements are indicated by underlines; a red arrow indicates a transcription start site (+ 1); SD, Shine–Dalgarno sequence, GFPm; modified green fluorescence protein with His6 tag. b Reconstructed d-lactate and 2,3-butanediol (2,3-BDO) biosynthesis pathways in E. coli. The d-lactate pathway (red) consists of ldhD gene encoding d-lactate dehydrogenase (LDHD); the 2,3-BDO pathway (blue) consists of ilvBN gene encoding acetohydroxybutanoate synthase/acetolactate synthase (IlvBN), aldB gene encoding acetolactate decarboxylase (AldB), and bdh1 encoding butanediol dehydrogenase (BDH1)

Candidate Homo sapiens genes, from OCR of the figure and alias matching: AKR1B10, LDHD, BDH1
